MNXR140468: reaction in the MetaNetX namespace

Reaction: S-adenosyl-L-homocysteine + H(+) + genkwanin = S-adenosyl-L-methionine + apigenin
Mass and charge balanced.
EC numbers: 2.1.1

The same reaction in each source database:
- MetaCyc RXN-14661: S-adenosyl-L-methionine + apigenin => S-adenosyl-L-homocysteine + genkwanin
- Rhea 73071: apigenin + S-adenosyl-L-methionine = genkwanin + S-adenosyl-L-homocysteine + H(+)
- ModelSEED rxn47738: S-Adenosyl-L-methionine + Apigenin = S-Adenosyl-homocysteine + Genkwanin
